Tryptophan in Chlamydia trachomatis persistence
The role of tryptophan in Chlamydia trachomatis persistence. Li Wang, et al. Front Cell Infect Microbiol. 2022;12:931653. PMC9378776, F2

The cellular AhR signaling pathway. The aryl hydrocarbon receptor (AhR) binds to a complex of Hsp90, X-associated protein-2 (XAP2), and P23, which is present in the cytoplasm in a dormant state. Following ligand binding, AhR undergoes conformation changes, the nuclear localization signal (NLS) is exposed, and Hsp90 is released from the complex. Subsequently, AhR forms a heterodimer with the AhR nuclear translocator (ARNT). This heterodimer binds to the xenobiotic response element (XRE) to alter expression of downstream target genes.

Automatic matches of the figure's words to Homo sapiens gene names (unchecked): AHR, CYP1A2, CYP1B1, CYP1A1, IL10, ARG1, AHRR
